One subsystem of Plata2010_P_falciparum_iTH366 (BioModels MODEL1007060000), a genome-scale metabolic model of Plasmodium falciparum: 130 reactions and 30 genes (part 1 of 2).

reaction | equation | compartment | EC | gene rule | PMID
glycerol-3-phosphate dehydrogenase (NAD+) | Dihydroxyacetone phosphate + H_H + Nicotinamide adenine dinucleotide reduced -> Glycerol 3 phosphate + NAD+ | apicoplast | 1.1.1.8 | PF11_0157 | -
glycerol-3-phosphate_O-acyltransferase | Dodecanoyl ACP n C120ACP + Glycerol 3 phosphate -> 1 dodecanoyl sn glycerol 3 phosphate + acyl carrier protein | apicoplast | 2.3.1.15 | (PF13_0100) or (PFL0620c) | -
1-acylglycerol-3-phosphate_O-acyltransferase | 1 dodecanoyl sn glycerol 3 phosphate + Dodecanoyl ACP n C120ACP -> acyl carrier protein + 1 2 didodecanoyl sn glycerol 3 phosphate | apicoplast | 2.3.1.51 | PF14_0421 | -
glycerol-3-phosphate_O-acyltransferase | Glycerol 3 phosphate + Myristoyl ACP n C140ACP -> 1 tetradecanoyl sn glycerol 3 phosphate + acyl carrier protein | apicoplast | 2.3.1.15 | (PF13_0100) or (PFL0620c) | -
1-acylglycerol-3-phosphate_O-acyltransferase | 1 tetradecanoyl sn glycerol 3 phosphate + Myristoyl ACP n C140ACP -> acyl carrier protein + 1 2 ditetradecanoyl sn glycerol 3 phosphate | apicoplast | 2.3.1.51 | PF14_0421 | -
glycerol-3-phosphate_O-acyltransferase | Glycerol 3 phosphate + cis tetradec 7 enoyl acyl carrier protein n C141 -> 1 tetradec 7 enoyl sn glycerol 3 phosphate + acyl carrier protein | apicoplast | 2.3.1.15 | (PF13_0100) or (PFL0620c) | -
1-acylglycerol-3-phosphate_O-acyltransferase | 1 tetradec 7 enoyl sn glycerol 3 phosphate + cis tetradec 7 enoyl acyl carrier protein n C141 -> acyl carrier protein + 1 2 ditetradec 7 enoyl sn glycerol 3 phosphate | apicoplast | 2.3.1.51 | PF14_0421 | -
glycerol-3-phosphate_O-acyltransferase | Glycerol 3 phosphate + Palmitoyl ACP n C160ACP -> 1 hexadecanoyl sn glycerol 3 phosphate + acyl carrier protein | apicoplast | 2.3.1.15 | (PF13_0100) or (PFL0620c) | -
1-acylglycerol-3-phosphate_O-acyltransferase | 1 hexadecanoyl sn glycerol 3 phosphate + Palmitoyl ACP n C160ACP -> acyl carrier protein + 1 2 dihexadecanoyl sn glycerol 3 phosphate | apicoplast | 2.3.1.51 | PF14_0421 | -
glycerol-3-phosphate_O-acyltransferase | Glycerol 3 phosphate + cis hexadec 9 enoyl acyl carrier protein n C161 -> 1 hexadec 9 enoyl sn glycerol 3 phosphate + acyl carrier protein | apicoplast | 2.3.1.15 | (PF13_0100) or (PFL0620c) | -
1-acylglycerol-3-phosphate_O-acyltransferase | 1 hexadec 9 enoyl sn glycerol 3 phosphate + cis hexadec 9 enoyl acyl carrier protein n C161 -> acyl carrier protein + 1 2 dihexadec 9 enoyl sn glycerol 3 phosphate | apicoplast | 2.3.1.51 | PF14_0421 | -
glycerol-3-phosphate_O-acyltransferase | Glycerol 3 phosphate + Octadecanoyl ACP n C180ACP -> 1 octadecanoyl sn glycerol 3 phosphate + acyl carrier protein | apicoplast | 2.3.1.15 | (PF13_0100) or (PFL0620c) | -
1-acylglycerol-3-phosphate_O-acyltransferase | 1 octadecanoyl sn glycerol 3 phosphate + Octadecanoyl ACP n C180ACP -> acyl carrier protein + 1 2 dioctadecanoyl sn glycerol 3 phosphate | apicoplast | 2.3.1.51 | PF14_0421 | -
glycerol-3-phosphate_O-acyltransferase | Glycerol 3 phosphate + cis octadec 11 enoyl acyl carrier protein n C181 -> 1 octadec 11 enoyl sn glycerol 3 phosphate + acyl carrier protein | apicoplast | 2.3.1.15 | (PF13_0100) or (PFL0620c) | -
1-acylglycerol-3-phosphate_O-acyltransferase | 1 octadec 11 enoyl sn glycerol 3 phosphate + cis octadec 11 enoyl acyl carrier protein n C181 -> acyl carrier protein + 1 2 dioctadec 11 enoyl sn glycerol 3 phosphate | apicoplast | 2.3.1.51 | PF14_0421 | -
Long-chain-fatty-acid-CoA_ligase | ATP_C10H12N5O13P3 + CoA + Decanoate n C100 -> AMP_C10H12N5O7P + Decanoyl CoA n C100CoA + Diphosphate_HO7P2 | apicoplast | 6.2.1.3 | (MAL13P1_485) or (PF07_0129) or (PF14_0751) or (PF14_0761) or (PFB0685c) or (PFB0695c) or (PFC0050c) or (PFD0085c) or (PFE1250w) or (PFF0945c) or (PFL1880w) or (PFL2570w) | -
Long-chain-fatty-acid-CoA_ligase | ATP_C10H12N5O13P3 + CoA + Dodecanoate n C120 -> AMP_C10H12N5O7P + Dodecanoyl CoA n C120CoA + Diphosphate_HO7P2 | apicoplast | 6.2.1.3 | (MAL13P1_485) or (PF07_0129) or (PF14_0751) or (PF14_0761) or (PFB0685c) or (PFB0695c) or (PFC0050c) or (PFD0085c) or (PFE1250w) or (PFF0945c) or (PFL1880w) or (PFL2570w) | -
Long-chain-fatty-acid-CoA_ligase | ATP_C10H12N5O13P3 + CoA + tetradecanoate n C140 -> AMP_C10H12N5O7P + Diphosphate_HO7P2 + Tetradecanoyl CoA n C140CoA | apicoplast | 6.2.1.3 | (MAL13P1_485) or (PF07_0129) or (PF14_0751) or (PF14_0761) or (PFB0685c) or (PFB0695c) or (PFC0050c) or (PFD0085c) or (PFE1250w) or (PFF0945c) or (PFL1880w) or (PFL2570w) | -
Long-chain-fatty-acid-CoA_ligase | ATP_C10H12N5O13P3 + CoA + tetradecenoate n C141 -> AMP_C10H12N5O7P + Diphosphate_HO7P2 + Tetradecenoyl CoA n C141CoA | apicoplast | 6.2.1.3 | (MAL13P1_485) or (PF07_0129) or (PF14_0751) or (PF14_0761) or (PFB0685c) or (PFB0695c) or (PFC0050c) or (PFD0085c) or (PFE1250w) or (PFF0945c) or (PFL1880w) or (PFL2570w) | -
Long-chain-fatty-acid-CoA_ligase | ATP_C10H12N5O13P3 + CoA + Hexadecanoate n C160 -> AMP_C10H12N5O7P + Palmitoyl CoA n C160CoA + Diphosphate_HO7P2 | apicoplast | 6.2.1.3 | (MAL13P1_485) or (PF07_0129) or (PF14_0751) or (PF14_0761) or (PFB0685c) or (PFB0695c) or (PFC0050c) or (PFD0085c) or (PFE1250w) or (PFF0945c) or (PFL1880w) or (PFL2570w) | -
Long-chain-fatty-acid-CoA_ligase | ATP_C10H12N5O13P3 + CoA + Hexadecenoate n C161 -> AMP_C10H12N5O7P + Hexadecenoyl CoA n C161CoA + Diphosphate_HO7P2 | apicoplast | 6.2.1.3 | (MAL13P1_485) or (PF07_0129) or (PF14_0751) or (PF14_0761) or (PFB0685c) or (PFB0695c) or (PFC0050c) or (PFD0085c) or (PFE1250w) or (PFF0945c) or (PFL1880w) or (PFL2570w) | -
Long-chain-fatty-acid-CoA_ligase | ATP_C10H12N5O13P3 + CoA + octadecanoate n C180 -> AMP_C10H12N5O7P + Diphosphate_HO7P2 + Stearoyl CoA n C180CoA | apicoplast | 6.2.1.3 | (MAL13P1_485) or (PF07_0129) or (PF14_0751) or (PF14_0761) or (PFB0685c) or (PFB0695c) or (PFC0050c) or (PFD0085c) or (PFE1250w) or (PFF0945c) or (PFL1880w) or (PFL2570w) | -
Long-chain-fatty-acid-CoA_ligase | ATP_C10H12N5O13P3 + CoA + octadecenoate n C181 -> AMP_C10H12N5O7P + Octadecenoyl CoA n C181CoA + Diphosphate_HO7P2 | apicoplast | 6.2.1.3 | (MAL13P1_485) or (PF07_0129) or (PF14_0751) or (PF14_0761) or (PFB0685c) or (PFB0695c) or (PFC0050c) or (PFD0085c) or (PFE1250w) or (PFF0945c) or (PFL1880w) or (PFL2570w) | -
Long-chain-fatty-acid-CoA_ligase | ATP_C10H12N5O13P3 + CoA + Hexanoate n C60 -> AMP_C10H12N5O7P + Hexanoyl CoA n C60CoA + Diphosphate_HO7P2 | apicoplast | 6.2.1.3 | (MAL13P1_485) or (PF07_0129) or (PF14_0751) or (PF14_0761) or (PFB0685c) or (PFB0695c) or (PFC0050c) or (PFD0085c) or (PFE1250w) or (PFF0945c) or (PFL1880w) or (PFL2570w) | -
Long-chain-fatty-acid-CoA_ligase | ATP_C10H12N5O13P3 + CoA + octanoate n C80 -> AMP_C10H12N5O7P + Octanoyl CoA n C80CoA + Diphosphate_HO7P2 | apicoplast | 6.2.1.3 | (MAL13P1_485) or (PF07_0129) or (PF14_0751) or (PF14_0761) or (PFB0685c) or (PFB0695c) or (PFC0050c) or (PFD0085c) or (PFE1250w) or (PFF0945c) or (PFL1880w) or (PFL2570w) | -
phosphatidylcholine-sterol_O-acyltransferase | holesterol_C27H46O + Phosphatidylcholine_C4040H7844N100O800P100 -> lysophosphatidylcholine + cholesterol_ester | cytosol | 2.3.1.43 | PFF1420w | -
lysophospholipase | 2 Acyl sn glycero 3 phosphoethanolamine n C120 + Phosphatidylglycerol didodecanoyl n C120 -> acyl phosphatidylglycerol n C120 + sn Glycero 3 phosphoethanolamine | cytosol | 3.1.1.5 | (PF07_0005) or (PF07_0040) or (PF10_0379) or (PF14_0017) or (PF14_0737) or (PF14_0738) | -
lysophospholipase | 2 Acyl sn glycero 3 phosphoethanolamine n C140 + Phosphatidylglycerol ditetradecanoyl n C140 -> acyl phosphatidylglycerol n C140 + sn Glycero 3 phosphoethanolamine | cytosol | 3.1.1.5 | (PF07_0005) or (PF07_0040) or (PF10_0379) or (PF14_0017) or (PF14_0737) or (PF14_0738) | -
lysophospholipase | 2 Acyl sn glycero 3 phosphoethanolamine n C141 + Phosphatidylglycerol ditetradec 7 enoyl n C141 -> acyl phosphatidylglycerol n C141 + sn Glycero 3 phosphoethanolamine | cytosol | 3.1.1.5 | (PF07_0005) or (PF07_0040) or (PF10_0379) or (PF14_0017) or (PF14_0737) or (PF14_0738) | -
lysophospholipase | 2 Acyl sn glycero 3 phosphoethanolamine n C160 + Phosphatidylglycerol dihexadecanoyl n C160 -> acyl phosphatidylglycerol n C160 + sn Glycero 3 phosphoethanolamine | cytosol | 3.1.1.5 | (PF07_0005) or (PF07_0040) or (PF10_0379) or (PF14_0017) or (PF14_0737) or (PF14_0738) | -
lysophospholipase | 2 Acyl sn glycero 3 phosphoethanolamine n C161 + Phosphatidylglycerol dihexadec 9 enoyl n C161 -> acyl phosphatidylglycerol n C161 + sn Glycero 3 phosphoethanolamine | cytosol | 3.1.1.5 | (PF07_0005) or (PF07_0040) or (PF10_0379) or (PF14_0017) or (PF14_0737) or (PF14_0738) | -
lysophospholipase | 2 Acyl sn glycero 3 phosphoethanolamine n C180 + Phosphatidylglycerol dioctadecanoyl n C180 -> acyl phosphatidylglycerol n C180 + sn Glycero 3 phosphoethanolamine | cytosol | 3.1.1.5 | (PF07_0005) or (PF07_0040) or (PF10_0379) or (PF14_0017) or (PF14_0737) or (PF14_0738) | -
lysophospholipase | 2 Acyl sn glycero 3 phosphoethanolamine n C181 + Phosphatidylglycerol dioctadec 11 enoyl n C181 -> acyl phosphatidylglycerol n C181 + sn Glycero 3 phosphoethanolamine | cytosol | 3.1.1.5 | (PF07_0005) or (PF07_0040) or (PF10_0379) or (PF14_0017) or (PF14_0737) or (PF14_0738) | -
lysophospholipase | 2 Acyl sn glycero 3 phosphoglycerol n C120 + Phosphatidylglycerol didodecanoyl n C120 -> acyl phosphatidylglycerol n C120 + Glycerophosphoglycerol_C6H14O8P | cytosol | 3.1.1.5 | (PF07_0005) or (PF07_0040) or (PF10_0379) or (PF14_0017) or (PF14_0737) or (PF14_0738) | -
lysophospholipase | 2 Acyl sn glycero 3 phosphoglycerol n C140 + Phosphatidylglycerol ditetradecanoyl n C140 -> acyl phosphatidylglycerol n C140 + Glycerophosphoglycerol_C6H14O8P | cytosol | 3.1.1.5 | (PF07_0005) or (PF07_0040) or (PF10_0379) or (PF14_0017) or (PF14_0737) or (PF14_0738) | -
lysophospholipase | 2 Acyl sn glycero 3 phosphoglycerol n C141 + Phosphatidylglycerol ditetradec 7 enoyl n C141 -> acyl phosphatidylglycerol n C141 + Glycerophosphoglycerol_C6H14O8P | cytosol | 3.1.1.5 | (PF07_0005) or (PF07_0040) or (PF10_0379) or (PF14_0017) or (PF14_0737) or (PF14_0738) | -
lysophospholipase | 2 Acyl sn glycero 3 phosphoglycerol n C160 + Phosphatidylglycerol dihexadecanoyl n C160 -> acyl phosphatidylglycerol n C160 + Glycerophosphoglycerol_C6H14O8P | cytosol | 3.1.1.5 | (PF07_0005) or (PF07_0040) or (PF10_0379) or (PF14_0017) or (PF14_0737) or (PF14_0738) | -
lysophospholipase | 2 Acyl sn glycero 3 phosphoglycerol n C161 + Phosphatidylglycerol dihexadec 9 enoyl n C161 -> acyl phosphatidylglycerol n C161 + Glycerophosphoglycerol_C6H14O8P | cytosol | 3.1.1.5 | (PF07_0005) or (PF07_0040) or (PF10_0379) or (PF14_0017) or (PF14_0737) or (PF14_0738) | -
lysophospholipase | 2 Acyl sn glycero 3 phosphoglycerol n C180 + Phosphatidylglycerol dioctadecanoyl n C180 -> acyl phosphatidylglycerol n C180 + Glycerophosphoglycerol_C6H14O8P | cytosol | 3.1.1.5 | (PF07_0005) or (PF07_0040) or (PF10_0379) or (PF14_0017) or (PF14_0737) or (PF14_0738) | -
Lysophospholipase L2 (acyltransferase, 2-acyl-glycerophosphoglycerol, n-C18:1) | 2 Acyl sn glycero 3 phosphoglycerol n C181 + Phosphatidylglycerol dioctadec 11 enoyl n C181 -> acyl phosphatidylglycerol n C181 + Glycerophosphoglycerol_C6H14O8P | cytosol | - | (PF07_0005) or (PF07_0040) or (PF10_0379) or (PF14_0017) or (PF14_0737) or (PF14_0738) | -
glycerol-3-phosphate dehydrogenase (NAD+) | Dihydroxyacetone phosphate + H_H + Nicotinamide adenine dinucleotide reduced -> Glycerol 3 phosphate + NAD+ | cytosol | 1.1.1.8 | PFL0780w | -
diacylglycerol_kinase | 1 2 Diacyl sn glycerol didodecanoyl n C120 + ATP_C10H12N5O13P3 -> ADP_C10H12N5O10P2 + H_H + 1 2 didodecanoyl sn glycerol 3 phosphate | cytosol | 2.7.1.107 | (PF14_0681) or (PFI1485c) | -
stearoyl-CoA_9-desaturase | H_H + Nicotinamide adenine dinucleotide phosphate reduced + O2_O2 + Tetradecanoyl CoA n C140CoA -> 2 H2O_H2O + NADP+ + Tetradecenoyl CoA n C141CoA | cytosol | 1.14.19.1 | PFE0555w | -
lysophospholipase | 1 dodecanoyl sn glycerol 3 phosphate + H2O_H2O -> Dodecanoate n C120 + Glycerol 3 phosphate + H_H | cytosol | 3.1.1.5 | (PF07_0005) or (PF07_0040) or (PF10_0379) or (PF14_0017) or (PF14_0737) or (PF14_0738) | -
stearoyl-CoA_9-desaturase | H_H + Nicotinamide adenine dinucleotide phosphate reduced + O2_O2 + Palmitoyl CoA n C160CoA -> 2 H2O_H2O + Hexadecenoyl CoA n C161CoA + NADP+ | cytosol | 1.14.19.1 | PFE0555w | -
lysophospholipase | 1 tetradecanoyl sn glycerol 3 phosphate + H2O_H2O -> Glycerol 3 phosphate + H_H + tetradecanoate n C140 | cytosol | 3.1.1.5 | (PF07_0005) or (PF07_0040) or (PF10_0379) or (PF14_0017) or (PF14_0737) or (PF14_0738) | -
stearoyl-CoA_9-desaturase | H_H + Nicotinamide adenine dinucleotide phosphate reduced + O2_O2 + Stearoyl CoA n C180CoA -> 2 H2O_H2O + NADP+ + Octadecenoyl CoA n C181CoA | cytosol | 1.14.19.1 | PFE0555w | -
lysophospholipase | 1 tetradec 7 enoyl sn glycerol 3 phosphate + H2O_H2O -> Glycerol 3 phosphate + H_H + tetradecenoate n C141 | cytosol | 3.1.1.5 | (PF07_0005) or (PF07_0040) or (PF10_0379) or (PF14_0017) or (PF14_0737) or (PF14_0738) | -
stearoyl-CoA_9-desaturase | H_H + Nicotinamide adenine dinucleotide phosphate reduced + O2_O2 + Octadecenoyl CoA n C181CoA -> 2 H2O_H2O + NADP+ + Octadecynoyl CoA n C182CoA | cytosol | 1.14.19.1 | PFE0555w | -
lysophospholipase | 1 hexadecanoyl sn glycerol 3 phosphate + H2O_H2O -> Glycerol 3 phosphate + H_H + Hexadecanoate n C160 | cytosol | 3.1.1.5 | (PF07_0005) or (PF07_0040) or (PF10_0379) or (PF14_0017) or (PF14_0737) or (PF14_0738) | -
lysophospholipase | 1 hexadec 9 enoyl sn glycerol 3 phosphate + H2O_H2O -> Glycerol 3 phosphate + H_H + Hexadecenoate n C161 | cytosol | 3.1.1.5 | (PF07_0005) or (PF07_0040) or (PF10_0379) or (PF14_0017) or (PF14_0737) or (PF14_0738) | -
lysophospholipase | 1 octadecanoyl sn glycerol 3 phosphate + H2O_H2O -> Glycerol 3 phosphate + H_H + octadecanoate n C180 | cytosol | 3.1.1.5 | (PF07_0005) or (PF07_0040) or (PF10_0379) or (PF14_0017) or (PF14_0737) or (PF14_0738) | -
lysophospholipase | 1 octadec 11 enoyl sn glycerol 3 phosphate + H2O_H2O -> Glycerol 3 phosphate + H_H + octadecenoate n C181 | cytosol | 3.1.1.5 | (PF07_0005) or (PF07_0040) or (PF10_0379) or (PF14_0017) or (PF14_0737) or (PF14_0738) | -
lysophospholipase | 1 Acyl sn glycero 3 phosphoethanolamine n C120 + H2O_H2O -> Dodecanoate n C120 + sn Glycero 3 phosphoethanolamine + H_H | cytosol | 3.1.1.5 | (PF07_0005) or (PF07_0040) or (PF10_0379) or (PF14_0017) or (PF14_0737) or (PF14_0738) | -
lysophospholipase | 1 Acyl sn glycero 3 phosphoethanolamine n C140 + H2O_H2O -> sn Glycero 3 phosphoethanolamine + H_H + tetradecanoate n C140 | cytosol | 3.1.1.5 | (PF07_0005) or (PF07_0040) or (PF10_0379) or (PF14_0017) or (PF14_0737) or (PF14_0738) | -
lysophospholipase | 1 Acyl sn glycero 3 phosphoethanolamine n C141 + H2O_H2O -> sn Glycero 3 phosphoethanolamine + H_H + tetradecenoate n C141 | cytosol | 3.1.1.5 | (PF07_0005) or (PF07_0040) or (PF10_0379) or (PF14_0017) or (PF14_0737) or (PF14_0738) | -
lysophospholipase | 1 Acyl sn glycero 3 phosphoethanolamine n C160 + H2O_H2O -> sn Glycero 3 phosphoethanolamine + H_H + Hexadecanoate n C160 | cytosol | 3.1.1.5 | (PF07_0005) or (PF07_0040) or (PF10_0379) or (PF14_0017) or (PF14_0737) or (PF14_0738) | -
lysophospholipase | 1 Acyl sn glycero 3 phosphoethanolamine n C161 + H2O_H2O -> sn Glycero 3 phosphoethanolamine + H_H + Hexadecenoate n C161 | cytosol | 3.1.1.5 | (PF07_0005) or (PF07_0040) or (PF10_0379) or (PF14_0017) or (PF14_0737) or (PF14_0738) | -

Subsystem: Lipids UtilizationPhospholipids